Reaction: 3-oxopropanoate:NADP+ oxidoreductase
KEGG reaction R01607

[Equation]
3-Oxopropanoate + NADP+ + H2O <=> Malonate + NADPH + H+

[Compounds]
  H2O (C00001, H2O)
  NADPH (C00005, C21H30N7O17P3)
  NADP+ (C00006, C21H29N7O17P3)
  H+ (C00080, H)
  3-Oxopropanoate (C00222, C3H4O3)
  Malonate (C00383, C3H4O4)

[Substrate-product pairs]
  NADPH / NADP+ (RC00001)
  3-Oxopropanoate / Malonate (RC00080)

[Pathways]
  beta-Alanine metabolism (map00410)

[Enzymes]
  malonate-semialdehyde dehydrogenase (EC 1.2.1.15)

[Comment]
  NAD+ (see R01604)

[Cross-references]
  RHEA: 20044
